Decreased Na/K ATPase activity leads to Increased, intracellular sodium (Na+)
Key event relationship 3444, AOP-Wiki
Upstream event: Decreased Na/K ATPase activity
Downstream event: Increased, intracellular sodium (Na+)

Part of:
- Decreased Na/K ATPase activity leading to heart failure (AOP 556)